NAD(+) biosynthesis in Hahella chejuensis (strain KCTC 2396)

Class: Cofactor biosynthesis

Sub-pathway: deamido-NAD(+) from nicotinate D-ribonucleotide
Step 1 of 1: Probable nicotinate-nucleotide adenylyltransferase, gene nadD (HCH_05846), UniProt Q2SA28, EC 2.7.7.18
  nicotinate beta-D-ribonucleotide + ATP + H(+) = deamido-NAD(+) + diphosphate [RHEA:22860]
  Function: Catalyzes the reversible adenylation of nicotinate mononucleotide (NaMN) to nicotinic acid adenine dinucleotide (NaAD).
  Evidence for the pathway: by sequence model

Sub-pathway: quinolinate from iminoaspartate
Step 1 of 1: Quinolinate synthase, gene nadA (HCH_04912), UniProt Q2SCM1, EC 2.5.1.72
  iminosuccinate + dihydroxyacetone phosphate => quinolinate + phosphate + 2 H2O + H(+) [RHEA:25888]
  Cofactors: [4Fe-4S] cluster
  Location: Cytoplasm
  Evidence for the pathway: by sequence model
